Candidate Homo sapiens genes, from OCR of the figure and alias matching: MYD88, TIRAP, TRAF6, ULK1, UBR2, GABARAPL1, TLR4

Caption: The TLR4–p38β MAPK–C/EBPβ signaling pathway mediates the coordinate activation of UPP and ALP in cancer-induced muscle catabolism.
Paper: Cancer Takes a Toll on Skeletal Muscle by Releasing Heat Shock Proteins—An Emerging Mechanism of Cancer-Induced Cachexia. Thomas K Sin, et al. Cancers (Basel). 2019 Sep;11(9):1272. PMC6770863, F1
Pathway figure: TLR4–p38B MAPK–C/EBPB signaling pathway mediates the coordinate activation of UPP and ALP in cancer-induced muscle catabolism
